Organism: Mycobacterium tuberculosis (strain CDC 1551 / Oshkosh)

Sub-pathway: L-asparagine from L-aspartate (L-Gln route)
Step 1 of 1: Putative asparagine synthetase [glutamine-hydrolyzing], gene asnB (MT2257), UniProt P9WN32, EC 6.3.5.4
  L-aspartate + L-glutamine + ATP + H2O = L-asparagine + L-glutamate + AMP + diphosphate + H(+) [RHEA:12228]

Pathway: L-asparagine biosynthesis (amino-acid biosynthesis) in Mycobacterium tuberculosis (strain CDC 1551 / Oshkosh).
